Organism: Arabidopsis thaliana
Source: ATRM (Arabidopsis Transcriptional Regulatory Map)

Activated targets (1):
- CAL (AT1G26310), K-box region and MADS-box transcription factor family protein: PMID 18298668, 16554366, 19291320, 18694458

Regulon: HB51 regulon
Regulator gene: AT5G03790, homeobox 51
